A biosynthetic gene cluster
Organism: Streptomyces sp. MBT28 (NCBI taxon 1488357)
Biosynthetic class: other
Locus: NZ_LARV01000172.1, positions 26868-35886
Annotation: completeness unknown, quality questionable.

Genes, in cluster order
WH38_RS18240 (WP_031020590.1; 986 aa, - strand): BTAD domain-containing putative transcriptional regulator. predicted role: regulatory
WH38_RS18245 (WP_046250034.1; 392 aa, + strand): tryptophan dimethylallyltransferase family protein. predicted role: biosynthetic; domains indole_PTase
WH38_RS18250 (WP_019329075.1; 502 aa, + strand): tryptophanase. domain order Beta_elim_lyase
WH38_RS18255 (WP_046250023.1; 113 aa, + strand): hypothetical protein
WH38_RS40320 (WP_019329077.1; 42 aa, + strand): hypothetical protein
WH38_RS39735 (82 aa, + strand): IS5/IS1182 family transposase
WH38_RS18260 (WP_019329078.1; 107 aa, + strand): hypothetical protein

References: PMID 26438963

This cluster makes 7-prenylisatin (MIBiG BGC0001294).

Compounds
7-prenylisatin: C13H13NO2, 215.0946 Da; SMILES CC(C)=CCC1=CC=CC2=C1NC(=O)C2=O; bioactivity: antibacterial; database ids npatlas:NPA014784